A compound

Properties:
* Formula: C21H34O2
* Exact mass: 318.2559
* Mol weight: 318.49

Reactions:
* this compound + NADP+ <=> 5alpha-Pregnane-3,20-dione + NADPH + H+ (R08958, EC 1.1.1.149)
* this compound + NADPH + H+ <=> 5alpha-Pregnane-3alpha,20alpha-diol + NADP+ (R08960, EC 1.1.1.213)

Pathways:
* Steroid hormone biosynthesis (map00140)
* Metabolic pathways (map01100)

This compound is 5alpha-Pregnan-20alpha-ol-3-one.
KEGG compound C18041
Also called: Allopregnan-20alpha-ol-3-one

Cross-references:
* CAS: 516-59-6
* PubChem: 96024261
* ChEBI: 81469
